Carotenoid biosynthetic pathway in plants
The Carrot Phytoene Synthase 2 (DcPSY2) Promotes Salt Stress Tolerance through a Positive Regulation of Abscisic Acid and Abiotic-Related Genes in Nicotiana tabacum. Orlando Acevedo, et al. Plants (Basel). 2023 May;12(10). PMC10220825, F1

The carotenoid biosynthetic pathway in plants. Two molecules of C20 geranylgeranyl pyrophosphate (GGPP) produce 15-cis-phytoene, the first carotenoid of the pathway. GGPP is a precursor of Chlorophylls, Gibberellins, Tocopherols and Plastoquinone as well. Abbreviations: phytoene synthase (PSY), phytoene desaturase (PDS), ζ-carotene isomerase (Z-ISO), ζ-carotene desaturase (ZDS), carotenoid isomerase (CRTISO), lycopene β-cyclase (LCYB), lycopene ε-cyclase (LCYE), β-carotene hydroxylase (CβHX), ε-carotene hydroxylase (CεHX), zeaxanthin epoxidase (ZEP), violaxanthin de-epoxidase (VDE), 9-cis-epoxycarotenoid dioxygenase (NCED)
